# ApoA signalling
Organism: Homo sapiens
Source: CellChatDB v2

Ligand -> receptor pairs (+ joins subunits):
APOA1 -> ABCA1 (cell-cell contact; PMID 20064972)
APOA1 -> AMN+CUBN (cell-cell contact)
APOA1 -> TREM2+TYROBP (cell-cell contact; PMID 27477018)
APOA2 -> TREM2+TYROBP (cell-cell contact; PMID 27477017)

Ligand-side genes: APOA1 (Apolipoprotein A-I); APOA2 (Apolipoprotein A-II)
Receptor genes: ABCA1 (Phospholipid-transporting ATPase ABCA1); AMN (Protein amnionless); CUBN (Cubilin); TREM2 (Triggering receptor expressed on myeloid cells 2); TYROBP (TYRO protein tyrosine kinase-binding protein)